COVID‐19‐related coagulopathy: A review of pathophysiology and pharmaceutical management
COVID‐19‐related coagulopathy: A review of pathophysiology and pharmaceutical management. Mahdi Kohansal Vajari, et al. Cell Biol Int. 2021 Sep;45(9):1832-1850. PMC8239905, F3

Therapeutic options for treatment of COVID‐19‐related coagulopathy. Low‐molecular‐weight heparin (LMWH) and unfractionated heparin which are considered as the first line of treatment, inhibit both extrinsic and extrinsic coagulation cascades mainly through inhibition of thrombin function. Due to the interaction of inflammation and complement activation with the coagulation pathway, anticomplement and antiinflammatory agents may be also considered as drugs of choice. Anakinra, Tocilizumab, Infliximab and Adalimumab inhibit IL‐1, IL‐6, and TNF pathways, respectively, while AMY‐101 and Eculizumab function through inhibiting C3 and C5, respectively. COVID‐19, coronavirus disease 2019; IL, interleukin; TNF, tumor necrosis factor

Candidate Homo sapiens genes, from OCR of the figure and alias matching: ACE, TF, C5
